Pathway figure: Discrete Mechanistic Target of Rapamycin Signaling Pathways, Stem Cells, and Therapeutic Targets
Paper: Discrete Mechanistic Target of Rapamycin Signaling Pathways, Stem Cells, and Therapeutic Targets. Meena Jhanwar-Uniyal, et al. Cells. 2024 Mar;13(5). PMC10930964, F1
Possible Homo sapiens genes, matched automatically to the figure's text: DEPTOR, MLST8, RICTOR

Caption: (A). Figure depicting the mTOR structure, consisting of 2549 amino acids, which has several domains essential for the activity of mTORC1 and mTORC2. mTORC1 has several binding partners, including Raptor and PRAS40, while mTORC2 has Rictor, Sin1, and Protor1/2. In addition, the figure shows FKBP12, a rapamycin-binding partner. See text for additional details. (B). Illustration of the mTORC1 and mTORC2 signaling pathway. Activated PI3K phosphorylates phosphatidylinositol 4,5-bisphosphate (PIP2) to form PIP3. PIP3 binds to PDK1/AKT via the PH-domains to mediate Akt phosphorylation, which is further facilitated by the activation of mTORC2. Activated Akt promotes both the phosphorylation of PRAS40 on Thr246 and the inhibition of TSC1/TSC2 complex activity, resulting in increased GTP-bound Rheb levels and mTORC1 activation. Activated mTORC1 then acts on multiple protein substrates, including 4E-BP1, S6K, and PRAS40. The phosphorylation of 4E-BP1 and S6K by activated mTORC1 regulates multiple functions, including mRNA translation, cellular growth, and proliferation. Furthermore, S6K provides negative feedback to inhibit the insulin-signaling pathway via IRS, which is disinhibited along with subsequent mitogenic pathways following the prolonged inhibition of mTORC1 (dotted line). Representative inhibitors: rapamycin and rapalogues; ATP binding inhibitors; Akt, PI3K, and dual PI3K/mTOR inhibitors are presented (for details, see Table 1 and text)
